Pentose phosphate pathway in Pseudomonas syringae pv. syringae (strain B728a)

Class: Carbohydrate degradation

Sub-pathway: D-ribose 5-phosphate from D-ribulose 5-phosphate (non-oxidative stage)
Step 1 of 1: Ribose-5-phosphate isomerase A, gene rpiA (Psyr_4847), UniProt Q4ZLU8, EC 5.3.1.6
  aldehydo-D-ribose 5-phosphate = D-ribulose 5-phosphate [RHEA:14657]
  Function: Catalyzes the reversible conversion of ribose-5-phosphate to ribulose 5-phosphate.
  Evidence for the pathway: by sequence model

Sub-pathway: D-glyceraldehyde 3-phosphate and beta-D-fructose 6-phosphate from D-ribose 5-phosphate and D-xylulose 5-phosphate (non-oxidative stage)
Step 2 of 3: Transaldolase, gene tal (Psyr_1914), UniProt Q4ZV64, EC 2.2.1.2
  D-sedoheptulose 7-phosphate + D-glyceraldehyde 3-phosphate = D-erythrose 4-phosphate + beta-D-fructose 6-phosphate [RHEA:17053]
  Location: Cytoplasm
  Function: Transaldolase involved in the non-oxidative phase in the pentose phosphate pathway. Catalyzes the reversible conversion of sedoheptulose-7-phosphate and D-glyceraldehyde 3-phosphate into erythrose-4-phosphate and beta-D-fructose 6-phosphate. Transaldolase is important for the balance of metabolites in the pentose-phosphate pathway.
  Evidence for the pathway: by sequence model
